multi-step regulation of transcription by pitx2

Organism: Homo sapiens
Source: BioCarta (as imported by the Pathway Interaction Database) pitx2pathway

Steps (the source gives no order; links and order are inferred where one step's product is used by another):

Reaction 1: Complex assembly
LRP6 + FRIZZLED (FZD1) → LRP6/FRIZZLED
Where:
  LRP6/FRIZZLED = complex of LRP6, FRIZZLED (FZD1)
Leads to: step 2

Reaction 2: Complex assembly
WNT (WNT1) [extracellular region] + LRP6/FRIZZLED → WNT/LRP6/FRIZZLED
Inhibited by: WIF-1 (WIF1) [extracellular region]
Where:
  WNT/LRP6/FRIZZLED = complex of WNT (WNT1), LRP6, FRIZZLED (FZD1)
Leads to: step 3, step 4

Reaction 3
DVL (DVL1) → DVL (DVL1) {active}
Enzyme or catalyst: WNT/LRP6/FRIZZLED | CK-II (CSNK2A1)
Inhibited by: NAKED
Where:
  NAKED = any of NKD2, NKD1
Leads to: step 5, step 6

Reaction 4
DVL (DVL1) → DVL (DVL1) {active}
Enzyme or catalyst: WNT/LRP6/FRIZZLED | CK-1
Inhibited by: NAKED
Where:
  CK-1 = any of CK-1-alpha, CK-1-delta
Leads to: step 5, step 6

Reaction 5
PP2A (PPP2R5D) → PP2A (PPP2R5D) {active}
Enzyme or catalyst: DVL (DVL1) {active}
Leads to: step 7

Reaction 6: Complex assembly
AXIN/APC/beta-catenin [cytoplasm] → AXIN (AXIN1) {active} + beta-catenin (CTNNB1) {active} + activated blood coagulation factor xiv (PROC) {active}
Enzyme or catalyst: GSK3-beta (GSK3B) {active}
Inhibited by: DVL (DVL1) {active}
Where:
  AXIN/APC/beta-catenin = complex of activated blood coagulation factor xiv (PROC), beta-catenin (CTNNB1), AXIN (AXIN1)
Leads to: step 7

Reaction 7
AXIN (AXIN1) {active} + beta-catenin (CTNNB1) {active} + activated blood coagulation factor xiv (PROC) {active} → beta-catenin (CTNNB1) [cytoplasm] + activated blood coagulation factor xiv (PROC) + AXIN (AXIN1)
Enzyme or catalyst: PP2A (PPP2R5D) {active}
Leads to: step 8, step 10

Reaction 8: Complex assembly
beta-catenin (CTNNB1) [cytoplasm] + activated blood coagulation factor xiv (PROC) + AXIN (AXIN1) → AXIN/APC/beta-catenin [cytoplasm]
Leads to: step 9, step 6

Reaction 9: Complex assembly
AXIN/APC/beta-catenin [cytoplasm] → AXIN (AXIN1) {active} + beta-catenin (CTNNB1) {active} + activated blood coagulation factor xiv (PROC) {active}
Enzyme or catalyst: GSK3-beta (GSK3B) {active}
Inhibited by: FRAT1
Leads to: step 7

Reaction 10: Transport
beta-catenin (CTNNB1) [cytoplasm] → beta-catenin (CTNNB1) [nucleus]
Leads to: step 14, step 15, step 16, step 11

Reaction 11: Complex assembly
HDAC/LEF1 → LEF1 + HDAC (HDAC1)
Compartment: nucleus
Enzyme or catalyst: beta-catenin (CTNNB1)
Where:
  HDAC/LEF1 = complex of HDAC (HDAC1), LEF1
Leads to: step 12

Reaction 12: Gene expression
Product: Pitx2
Compartment: nucleus
Positive regulators: LEF1
Leads to: step 13

Reaction 13: Complex assembly
Pitx2 + HDAC (HDAC1) → Pitx2/HDAC
Compartment: nucleus
Where:
  Pitx2/HDAC = complex of Pitx2, HDAC (HDAC1)
Leads to: step 14, step 15, step 16

Reaction 14: Complex assembly
PBP (MED1) + Tip60/TRRAP + Pitx2/HDAC → Tip60/TRRAP/Pitx2 + HDAC (HDAC1)
Compartment: nucleus
Enzyme or catalyst: beta-catenin (CTNNB1)
Where:
  Tip60/TRRAP = complex of TRRAP, Tip60 (KAT5)
  Tip60/TRRAP/Pitx2 = complex of TRRAP, Pitx2, Tip60 (KAT5)
Leads to: step 17

Reaction 15: Complex assembly
Pitx2/HDAC + p300/CBP {form 1} → p300/CBP/Pitx2 + HDAC (HDAC1)
Compartment: nucleus
Enzyme or catalyst: beta-catenin (CTNNB1)
Where:
  p300/CBP {form 1} = complex of histone acetyltransferase (CREBBP), p300 (EP300)
  p300/CBP/Pitx2 = complex of p300 (EP300), Pitx2, histone acetyltransferase (CREBBP)
Leads to: step 17

Reaction 16
Ldb1 + Pitx2/HDAC → HDAC (HDAC1) + Pitx2/Ldb1
Compartment: nucleus
Enzyme or catalyst: beta-catenin (CTNNB1)
Where:
  Pitx2/Ldb1 = complex of Ldb1, Pitx2
Leads to: step 17

Reaction 17: Gene expression
Product: Cyclin D2 (CCND2)
Positive regulators: Tip60/TRRAP/Pitx2 [nucleus] | Pitx2/Ldb1 [nucleus] | p300/CBP/Pitx2 [nucleus]

Reaction 18: Complex assembly
DKK2 + LRP6 + KRM2 (KREMEN2) → DKK2/LRP6/KRM2
Where:
  DKK2/LRP6/KRM2 = complex of LRP6, KRM2 (KREMEN2), DKK2

Reaction 19: Complex assembly
LRP6 + DKK1 + KRM2 (KREMEN2) → DKK1/LRP6/KRM2
Where:
  DKK1/LRP6/KRM2 = complex of LRP6, KRM2 (KREMEN2), DKK1

Genes (27): AXIN1, CCND2, CREBBP, CSNK2A1, CTNNB1, DKK1, DKK2, DVL1, EP300, FRAT1, FZD1, GSK3B, HDAC1, KAT5, KREMEN2, LDB1, LEF1, LRP6, MED1, NKD1, NKD2, PITX2, PPP2R5D, PROC, TRRAP, WIF1, WNT1